antofine
Rattus norvegicus, Comparative Toxicogenomics Database, MeSH C473343

Antofine results in decreased expression of protein:
- Gja1 (PMID 23403203)

Interactions in context:
- 1,2-bis(2-aminophenoxy)ethane N,N,N',N'-tetraacetic acid acetoxymethyl ester inhibits the reaction [antofine results in decreased expression of GJA1 protein] (PMID 23403203)
- Ammonium Chloride inhibits the reaction [antofine results in decreased expression of GJA1 protein] (PMID 23403203)
- benzyloxycarbonylleucyl-leucyl-leucine aldehyde inhibits the reaction [antofine results in decreased expression of GJA1 protein] (PMID 23403203)

Effects on cell and tissue processes:
- antofine results in increased endocytosis, in Astrocytes, Cells, Cultured, Gap Junctions (PMID 23403203)
